Reaction: 4 PMF [side 1] + H(+) [side 2] + ADP [side 2] + phosphate [side 2] = 4 PMF [side 2] + ATP [side 2] + H2O [side 2]
Mass and charge balanced. Transport between compartments.

The same reaction in each source database:
- BiGG: ATP C10H12N5O13P3 [mitochondrion] + H2O H2O [mitochondrion] + 3 H+ [mitochondrion] = 4 H+ [cytosol] + ADP C10H12N5O10P2 [mitochondrion] + Phosphate [mitochondrion]
- BiGG: ATP C10H12N5O13P3 [mitochondrion] + H2O H2O [mitochondrion] + 3 H+ [mitochondrion] = ADP C10H12N5O10P2 [mitochondrion] + Phosphate [mitochondrion] + 4 H+ [im]
- BiGG: ATP C10H12N5O13P3 [mitochondrion] + H2O H2O [mitochondrion] + 3 H+ [mitochondrion] = ADP C10H12N5O10P2 [mitochondrion] + Phosphate [mitochondrion] + 4 H+ [i]
- BiGG: ATP C10H12N5O13P3 [cytosol] + 3 H+ [cytosol] + H2O H2O [cytosol] = ADP C10H12N5O10P2 [cytosol] + Phosphate [cytosol] + 4 H+ [extracellular]
- BiGG: ATP C10H12N5O13P3 [cytosol] + 3 H+ [cytosol] + H2O H2O [cytosol] = ADP C10H12N5O10P2 [cytosol] + Phosphate [cytosol] + 4 H+ [periplasm]
- BiGG: ADP C10H12N5O10P2 [cytosol] + Phosphate [cytosol] + 4 H+ [lysosome] = ATP C10H12N5O13P3 [cytosol] + 3 H+ [cytosol] + H2O H2O [cytosol]
- MetaCyc: ATP [inside] + H2O [inside] + 3 H+ [inside] <=> ADP [inside] + phosphate [inside] + 4 H+ [outside]
- ModelSEED: ADP [inside] + Phosphate [inside] + 4 H+ [outside] = H2O [inside] + ATP [inside] + 3 H+ [inside]
- ModelSEED: H2O [inside] + ATP [inside] + 3 H+ [inside] = ADP [inside] + Phosphate [inside] + 4 H+ [outside]
- VMH: 4 h [extracellular] + ADP [cytosol] + hydrogenphosphate [cytosol] => 3 h [cytosol] + Water [cytosol] + ATP [cytosol]
- VMH: 4 h [cytosol] + ADP [mitochondrion] + hydrogenphosphate [mitochondrion] => Water [mitochondrion] + 3 h [mitochondrion] + ATP [mitochondrion]
- VMH: ADP [mitochondrion] + hydrogenphosphate [mitochondrion] + 4 h [i] => Water [mitochondrion] + 3 h [mitochondrion] + ATP [mitochondrion]
- VMH: 4 h [periplasm] + ADP [cytosol] + hydrogenphosphate [cytosol] => 3 h [cytosol] + Water [cytosol] + ATP [cytosol]

Names: ATP synthase (four protons for one ATP); ATP synthase (four protons for one ATP) (periplasm); V-type ATPase, H+ transporting, lysosomal; F(1)-ATPase; ATP phosphohydrolase (H+-transporting); ATP synthase; ATPASE; ATPSYN-RXN.cd; ATPSYN-RXN.cm; ATPSYN-RXN.cn; ATPSYN-RXN.cp; ATPase; ATPsynthase-fourprotonsforoneATP; COUPLING FACTORS (F(O), F(1) AND CF(1)); F(0)F(1)-ATPase; F1-ATPase; FoF1-ATPase; H(+)-TRANSPORTING ATPASE; H(+)-transporting ATP synthase; H(+)-transporting ATPase; H+-transporting ATPase; H+-transporting two-sector ATPase; bacterial Ca2+/Mg2+ ATPase; coupling factors (F0, F1 and CF1); h(+)-transporting atp synthase; ATPSYN-RXN.ce; ATPSYN-RXN.cv; H(+)-transporting two-sector ATPase
EC numbers: 3.6.3.14 (Transferred entry: 7.1.2.2); 7.1.2.2 (H(+)-transporting two-sector ATPase)
Source identifiers: BiGG ATPS4m, BiGG ATPS4m_cho, BiGG ATPS4mi, BiGG ATPS4r, BiGG ATPS4rpp, BiGG ATPasel, MetaCyc ATPSYN-RXN, ModelSEED rxn08173, ModelSEED rxn10042, ModelSEED rxn27727, ModelSEED rxn38049, ModelSEED rxn38050, ModelSEED rxn38051, VMH ATPS4, VMH ATPS4m, VMH ATPS4mi, VMH ATPS4pp, VMH ATPS4r, VMH ATPS4rpp
MetaNetX MNXR153059
